MNXR152023: 3-deoxy-D-manno-octulosonate-8-phosphate 8-phosphohydrolase

Reaction: 3 H(+) (MNXM1) + 3-deoxy-D-manno-octulosonate (MNXM734869) + phosphate (MNXM9) = 8-phospho-3-deoxy-D-manno-oct-2-ulosonic acid (MNXM739663) + H2O (WATER)
Mass and charge balanced.
Compounds:
- H(+) (MNXM1; mnx:PROTON), H, charge 1, SMILES [H+]
- 3-deoxy-D-manno-octulosonate (MNXM734869; chebi:16064), C8H13O8, charge -1, SMILES O=C([O-])C(=O)C[C@@H](O)[C@@H](O)[C@H](O)[C@H](O)CO
- phosphate (MNXM9; chebi:43474), HO4P, charge -2, SMILES [H]OP(=O)([O-])[O-]
- 8-phospho-3-deoxy-D-manno-oct-2-ulosonic acid (MNXM739663; chebi:18069), C8H15O11P, charge 0, SMILES O=C(O)C(=O)C[C@@H](O)[C@@H](O)[C@H](O)[C@H](O)COP(=O)(O)O
- H2O (WATER; mnx:WATER), H2O, charge 0, SMILES [H]O[H]
EC numbers: 3.1.3.45 (3-deoxy-manno-octulosonate-8-phosphatase)

The same reaction in each source database:
- KEGG R03350 (3-deoxy-D-manno-octulosonate-8-phosphate 8-phosphohydrolase): 3-Deoxy-D-manno-octulosonate 8-phosphate + H2O <=> 3-Deoxy-D-manno-octulosonate + Orthophosphate
- SABIO-RK 3157: H2O + 3-Deoxy-D-manno-octulosonate 8-phosphate = Phosphate + 3-Deoxy-D-manno-octulosonate
